SynGO synapse annotation of Abcc8
Organism: Rattus norvegicus
Type: Gene Ontology causal activity model
Rationale: "ATP-sensitive potassium (K_ATP) channels in neuron and neuroendocrine cells consist of a pore-forming Kir6.2 (gene KCNJ11) and regulatory sulfonylurea receptor (SUR1, gene ABCC8) subunits, which are regulated by ATP and ADP." Figure 1: Syntaxin-1A (STX1A) inhibits K_ATP channels in HIT-T15 cells. Figure 2: pulldown of overexpressed GST-Syntaxin1a from solubilized rat brain synaptic membranes yields SUR1 (ABCC8). The major cytoplasmic domains of SUR1 are NBF-1 (aa 696-893) and C-terminal NBF-2 (aa 1358-1544). GST-NBF-1 and GST-NBF-2 bound to agarose beads pulled down native Syntaxin1A from rat brain synaptic membranes. "To negate the possibility of a coprecipitation of unknown ternary proteins present in the brain, we demonstrated that GST-NBF-1 and GST-NBF-2 pulled down recombinant Syn-1A but not control GST or recombinant SNAP-25 (data not shown)." Figure 3, 4: functional characterization of the Syntaxin-1A and SUR1 interaction in pancreatic islet β-cells. Syntaxin-1A Inhibition of the KATP Channel Is Mediated by Its Binding to NBF-1.. Experimental description: Results: "GST-Syn-1A bound to agarose beads pulled down SUR1 from solubilized rat brain synaptic membranes" "specific antibody generated against the SUR1 C terminus" PMID:10373428

Annotated activities:
1. activity of Abcc8 [PMID 14645230]
   occurs in: presynaptic membrane [PMID 14645230]

Gene products: Abcc8